Relations of Homo sapiens ZNF510 in Comparative Toxicogenomics Database, through Pathway Commons
Gene-to-gene relations here were derived automatically, often by joining two papers through a shared chemical. They need not mean that one gene acts on the other.

ZNF510 has its expression controlled by NOG [PMID 27188386].
ZNF510 is affected by CGP 52608 [PMID 28238834]; acrylamide [PMID 32763439]; aflatoxin B1 [PMID 30157460]; atrazine [PMID 22378314]; benzo[a]pyrene [PMID 27901495]; cyclosporin A [PMID 21632981]; dorsomorphin [PMID 27188386]; doxorubicin [PMID 29803840]; gallic acid [PMID 34408198]; hydrogen peroxide [PMID 18951874]; ozone [PMID 35430440]; perfluorooctane-1-sulfonic acid [PMID 27153767]; phenylmercury acetate [PMID 26272509, 27188386]; testosterone enanthate [PMID 17440010]; theophylline [PMID 18951874]; valproic acid [PMID 23179753, 24383497, 24935251, 25979313, 26272509, 27188386 and 2 more].
ZNF510 is in a complex with RORA.